Organism: Saccharomyces cerevisiae S288C
Source: YeastPathways SGD 22.5

Reaction steps:
1. 5-phospho-α-D-ribose 1-diphosphate + L-glutamine + H2O <=> 5-phospho-β-D-ribosylamine + diphosphate + L-glutamate (EC 2.4.2.14)
   enzyme: phosphoribosylpyrophosphate amidotransferase, encoded by ADE4 (YMR300C); cofactors: Mg2+; inhibited by ADP (competitive), Fe2+, ITP, ATP, Co2+, Zn2+, Ca2+, GTP, AMP (allosteric); Km 5-phospho-α-D-ribose 1-diphosphate 110 µM, L-glutamine 1250 µM; evidence: experimental, PMID 6376509, 4322810
2. ATP + 5-phospho-β-D-ribosylamine + glycine => H+ + ADP + phosphate + N1-(5-phospho-β-D-ribosyl)glycinamide (EC 6.3.4.13)
   enzyme: phosphoribosylglycinamidine synthetase, encoded by ADE5,7 (YGL234W); cofactors: Mg2+, K+; inhibited by AMP (competitive); evidence: experimental, PMID 8600995
3. an N10-formyltetrahydrofolate + N1-(5-phospho-β-D-ribosyl)glycinamide <=> a tetrahydrofolate + N2-formyl-N1-(5-phospho-β-D-ribosyl)glycinamide + H+ (EC 2.1.2.2)
   enzyme: phosphoribosylglycinamide formyltransferase, encoded by ADE8 (YDR408C); evidence: experimental, PMID 4581491
4. ATP + N2-formyl-N1-(5-phospho-β-D-ribosyl)glycinamide + L-glutamine + H2O => H+ + L-glutamate + ADP + phosphate + 2-(formamido)-N1-(5-phospho-β-D-ribosyl)acetamidine (EC 6.3.5.3)
   enzyme: phosphoribosylformylglycinamidine synthetase, encoded by ADE6 (YGR061C); evidence: experimental, PMID 1743513
5. ATP + 2-(formamido)-N1-(5-phospho-β-D-ribosyl)acetamidine => H+ + ADP + phosphate + 5-amino-1-(5-phospho-β-D-ribosyl)imidazole (EC 6.3.3.1)
   enzyme: phosphoribosylformylglycinamidine cyclo-ligase, encoded by ADE5,7 (YGL234W); cofactors: Mg2+, K+; inhibited by AMP (competitive); evidence: experimental, PMID 8600995
6. 5-amino-1-(5-phospho-β-D-ribosyl)imidazole + CO2 <=> 2 H+ + 5-amino-1-(5-phospho-D-ribosyl)imidazole-4-carboxylate (EC 4.1.1.21)
   enzyme: phosphoribosylaminoimidazole carboxylase, encoded by ADE2 (YOR128C); evidence: experimental, PMID 2253890
7. ATP + 5-amino-1-(5-phospho-D-ribosyl)imidazole-4-carboxylate + L-aspartate => H+ + ADP + phosphate + 5'-phosphoribosyl-4-(N-succinocarboxamide)-5-aminoimidazole (EC 6.3.2.6)
   enzyme: phosphoribosylaminoimidazolesuccinocarboxamide synthase, encoded by ADE1 (YAR015W); cofactors: Mg2+; inhibited by 5-amino-1-(5-phospho-D-ribosyl)imidazole-4-carboxamide (competitive), UTP, 5-amino-1-(5-phospho-β-D-ribosyl)imidazole (competitive), CTP; evidence: experimental. Note: Phosphoribosylamidoimidazole-succinocarboxamide synthase catalyzes the seventh reaction in purine biosynthesis. The enzyme from yeast has been crystallized [PMID 9551557, 1420588, 2684279].
8. 5'-phosphoribosyl-4-(N-succinocarboxamide)-5-aminoimidazole => fumarate + 5-amino-1-(5-phospho-D-ribosyl)imidazole-4-carboxamide (EC 4.3.2.2)
   enzyme: 5'-phosphoribosyl-4-(N-succinocarboxamide)-5-aminoimidazole lyase, encoded by ADE13 (YLR359W); evidence: experimental
9. an N10-formyltetrahydrofolate + 5-amino-1-(5-phospho-D-ribosyl)imidazole-4-carboxamide => a tetrahydrofolate + 5-formamido-1-(5-phospho-D-ribosyl)-imidazole-4-carboxamide (EC 2.1.2.3)
   enzyme: phosphoribosylaminoimidazolecarboxamide formyltransferase, encoded by ADE17 (YMR120C), ADE16 (YLR028C); evidence: experimental, PMID 10877846
10. 5-formamido-1-(5-phospho-D-ribosyl)-imidazole-4-carboxamide => IMP + H2O (EC 3.5.4.10)
   enzyme: inosine monophosphate cyclohydrolase, encoded by ADE17 (YMR120C), ADE16 (YLR028C); evidence: experimental, PMID 10877846
11. L-aspartate + IMP + GTP => 2 H+ + adenylo-succinate + phosphate + GDP (EC 6.3.4.4)
   enzyme: adenylosuccinate synthetase, encoded by ADE12 (YNL220W); cofactors: Mg2+; inhibited by ATP, GMP (competitive), chloride, Zn2+, ADP, hydroxylamine (competitive), GDP (competitive), Mn2+, AMP; evidence: experimental. Note: Adenylosuccinate synthetase catalyzes the first reaction in the synthesis of AMP [PMID 9668204, 10417315].
12. adenylo-succinate => fumarate + AMP (EC 4.3.2.2)
   enzyme: adenylosuccinate lyase, encoded by ADE13 (YLR359W); evidence: experimental
13. AMP + ATP <=> 2 ADP (EC 2.7.4.3)
   enzyme: bifunctional uridylate/adenylate kinase, encoded by URA6 (YKL024C)
   enzyme: AMP kinase, encoded by ADK1 (YDR226W); cofactors: Mg2+; Km ADP 270 µM, ATP 54 µM, AMP 58 µM; evidence: experimental, PMID 3004985, 2848829
14. ADP + a reduced thioredoxin => dADP + an oxidized thioredoxin + H2O (EC 1.17.4.1)
   enzyme: ADP reductase, encoded by RNR2 (YJL026W) + RNR4 (YGR180C) + RNR1 (YER070W); evidence: experimental, PMID 10716984
15. formate + ATP + H+ => CO2 + dATP + H2O (EC 1.1.98.6)
16. dADP + ATP => dATP + ADP (EC 2.7.4.6)
   enzyme: dADP kinase, encoded by YNK1 (YKL067W); evidence: experimental, PMID 1659321
   follows step 14
17. H2O + NAD+ + IMP <=> XMP + NADH + H+ (EC 1.1.1.205)
   enzyme: IMP dehydrogenase, encoded by IMD4 (YML056C), IMD3 (YLR432W), IMD2 (YHR216W)
   follows step 10
18. XMP + ammonia + ATP => GMP + AMP + diphosphate + H+ (EC 6.3.4.1)
   part of the overall reaction XMP + H2O + L-glutamine + ATP => 2 H+ + L-glutamate + GMP + diphosphate + AMP
   enzyme: GMP synthase, encoded by GUA1 (YMR217W); evidence: experimental, PMID 8112582
19. XMP + H2O + L-glutamine + ATP => 2 H+ + L-glutamate + GMP + diphosphate + AMP (EC 6.3.5.2)
   enzyme: GMP synthase, encoded by GUA1 (YMR217W); evidence: experimental, PMID 8112582
   follows step 17
20. GMP + ATP <=> GDP + ADP (EC 2.7.4.8)
   enzyme: GMP kinase, encoded by GUK1 (YDR454C); cofactors: Mg2+; Km GDP 97 µM, ADP 17 µM, GMP 91 µM, ATP 200 µM; evidence: experimental, PMID 6118179, 1334480, 8910414
   follows step 18
21. GDP + a reduced thioredoxin => dGDP + an oxidized thioredoxin + H2O (EC 1.17.4.1)
   enzyme: GDP reductase, encoded by RNR2 (YJL026W) + RNR4 (YGR180C) + RNR1 (YER070W); evidence: experimental, PMID 10716984
22. dGDP + ATP => dGTP + ADP (EC 2.7.4.6)
   enzyme: dGDP kinase, encoded by YNK1 (YKL067W); Km dGDP 250 µM; evidence: experimental, PMID 1659321
23. GDP + ATP => GTP + ADP (EC 2.7.4.6)
   enzyme: GDP kinase, encoded by YNK1 (YKL067W); evidence: experimental, PMID 1659321
   follows step 20
24. formate + GTP + H+ => dGTP + CO2 + H2O (EC 1.1.98.6)

Genes (26): ADE4, ADE57, ADE8, ADE6, ADE2, ADE1, ADE13, ADE17, ADE16, ADE12, URA6, ADK1, RNR2, RNR4, RNR1, YNK1, IMD4, IMD3, IMD2, GUA1, GUK1, ADK2, RNR3, TRX1, TRX2, TRX3

Pathway name: de novo biosynthesis of purine nucleotides

Identifier: DENOVOPURINE3-PWY
Synonyms: pursyn; purine  biosynthesis
Pathway class: Nucleoside and Nucleotide Biosynthesis
Part of: superpathway of purine biosynthesis and salvage pathways
References: PMID 11689683, 15744050, 11035032

Summary:
Purine and pyrimidine nucleotides serve many diverse and essential roles in the cell. They are precursors to DNA, RNA, and many important metabolites (e.g. CDP-diacylglycerol). In addition, nucleotides can be used as an energy source (primarily as ATP), signaling molecules, and cofactor components (e.g. coenzyme A).

De novo purine nucleotide biosynthesis in yeast involves the 10-step production of the purine nucleotide inosine monophosphate (IMP), the common precursor to both adenosine monophosphate (AMP) and guanosine monophosphate (GMP). Synthesis of IMP begins with a reaction catalyzed by amidophosphoribosyltransferase (Ade4p) between PRPP (5-phosphoribosylpyrophosphate), glutamine, and water. Glutamine displaces the pyrophosphate group of PRPP, converting PRPP to phosphoribosylamine. The amino group of phosphoribosylamine subsequently reacts with a carboxyl group of glycine via Ade5,7p, forming the amide bond of phosphoribosylglycinamide. In the third reaction of the pathway, a tetrahydrofolate cofactor donates a one-carbon unit at the oxidation level of formate to the -amino group of phosphoribosylglycinamide. This forms phosphoribosyl-N-formylglycinamide, which reacts with an amino group from glutamine via Ade6p to form phosphoribosylformylglycinamidine. In three ATP-dependent steps, this product then undergoes closure of the imidazole ring by Ade5,7p, carboxylation by Ade2p, and condensation with aspartate by Ade1p. Adenylosuccinate lyase (Ade13p) subsequently catalyzes cleavage with release of fumarate to form aminoimidazole carboxamide ribonucleotide (AICAR). In the final two steps, Ade16p or Ade17p introduce a formyl group to the amino group on the imidazole ring, then condense the formyl carbon with the nitrogen from the amide group. This results in closure of the 6-membered ring and yields the purine nucleotide IMP.

The incorporation of an aspartate group to IMP, followed by cleavage with the loss of fumarate, results in the conversion IMP to AMP. These reactions are catalyzed by adenylosuccinate synthetase (Ade12p) and adenylosuccinate lyase (Ade13p), respectively. Oxidation of IMP, on the other hand, converts it to xanthosine monophosphate (XMP). XMP can be amidated (using glutamine as the donor) to form GMP in a reaction catalyzed by GMP synthase (Gua1p).

References: [PMID 22419079][PMID 10877846]
